Organism: Escherichia coli str. K-12 substr. MG1655
Source: Abasy Atlas

Activated targets (16):
- ynbC (b1410), predicted hydrolase: weak evidence
- ynbB (b1409), predicted CDP-diglyceride synthase: weak evidence
- ynbA (b1408), predicted inner membrane protein: weak evidence
- yecT (b1877), predicted protein: weak evidence
- yehF, PF05406 family protein YehF: weak evidence
- ynbD (b1411), predicted phosphatase, inner membrane protein: weak evidence
- leuO (b0076), LeuO DNA-binding transcriptional dual regulator: strong evidence
- bglB (b3721), 6-phospho-β-glucosidase B; cryptic: strong evidence
- sfsB (b3188), Nlp transcriptional regulator: weak evidence
- ynjI (b1762), predicted inner membrane protein: weak evidence
- bglG (b3723), BglG transcriptional antiterminator (monomer): strong evidence
- bglF (b3722), BglF: strong evidence
- yqhG (b3013), conserved protein: weak evidence
- yidL (b3680), putative ARAC-type regulatory protein: weak evidence
- ygiZ (b3027), conserved inner membrane protein: weak evidence
- ykiA (b0392), predicted protein: weak evidence

Regulon: RcsB-BglJ regulon
